Candidate Homo sapiens genes, from OCR of the figure and alias matching: ZAP70, LAT, MB, POR, RAD1, PLEC, MAK, RHO, BAD, APP

Caption: Ras signaling pathway in KEGG pathway analysis for the DMR-related genes in rats exposed to 12.8 mg/kg CPF. The yellow boxes indicate the related genes of DMRs.
Paper: Genome-wide analysis of DNA methylation in testis of male rat exposed to chlorpyrifos. Linlin Sai, et al. Toxicol Res (Camb). 2020 Jul;9(4):509-518. PMC7467273, F2
Pathway figure: Genome-wide analysis of DNA methylation in testis of male rat exposed to chlorpyrifos
